Natural resistance-associated macrophage protein 1 (gene SLC11A1, UniProt P49279, HMDBP08680, locus 2q35); also called NRAMP 1

Organism: Homo sapiens
Location: Membrane; Multi-pass membrane protein (Probable)
General function: Involved in transporter activity
Specific function: Divalent transition metal (iron and manganese) transporter involved in iron metabolism and host resistance to certain pathogens. Macrophage-specific membrane transport function. Controls natural resistance to infection with intracellular parasites. Pathogen resistance involves sequestration of Fe(2+) and Mn(2+), cofactors of both prokaryotic and eukaryotic catalases and superoxide dismutases, not only to protect the macrophage against its own generation of reactive oxygen species, but to deny the cations to the pathogen for synthesis of its protective enzymes
Domains: Nramp (PF01566)

Associated metabolites:
Fe2+; Manganese

Gene Ontology:
Component: membrane; cell part
Function: transporter activity
Process: establishment of localization; transport

References:
PMID 17924679, PMID 7964458, PMID 8537108, PMID 10967134, PMID 7980580, PMID 8529098, PMID 7717395, PMID 16103355, PMID 16395392